Curated chemical-gene interactions, Comparative Toxicogenomics Database
Organism: Rattus norvegicus

The compound results in decreased activity of protein:
- Pon1 (PMID 27132127)

Interactions in context:
- [the compound co-treated with Carbonyl Cyanide p-Trifluoromethoxyphenylhydrazone] inhibits the reaction [AGT protein results in increased abundance of Reactive Oxygen Species] (PMID 18854758)
- the compound inhibits the reaction [Cadmium Chloride results in increased phosphorylation of and results in increased activity of AKT1 protein] (PMID 21544200)
- the compound inhibits the reaction [LIF protein results in increased phosphorylation of CAMK2A protein] (PMID 11073891)
- the compound inhibits the reaction [Cadmium Chloride results in increased cleavage of and results in increased activity of CASP3 protein] (PMID 21544200)
- [the compound co-treated with 1,2-bis(2-aminophenoxy)ethane N,N,N',N'-tetraacetic acid acetoxymethyl ester] inhibits the reaction [[CGA protein co-treated with Atrazine] results in increased expression of STAR mRNA] (PMID 27554787)
- the compound inhibits the reaction [Sincalide results in increased phosphorylation of CRK protein] (PMID 16187300)
- the compound inhibits the reaction [Cadmium Chloride results in increased phosphorylation of EIF4EBP1 protein] (PMID 21544200)
- [1,2-bis(2-aminophenoxy)ethane N,N,N',N'-tetraacetic acid acetoxymethyl ester co-treated with the compound] inhibits the reaction [diphenylditelluride results in increased phosphorylation of GFAP protein] (PMID 21879721)
- the compound inhibits the reaction [Cadmium Chloride results in increased phosphorylation of and results in increased activity of MAPK1 protein] (PMID 21544200)
- the compound inhibits the reaction [Calcimycin results in increased activity of and results in increased phosphorylation of MAPK1 protein] (PMID 11914123)
- the compound inhibits the reaction [Dinoprost results in increased phosphorylation of MAPK1 protein] (PMID 11914123)
- the compound inhibits the reaction [[Norepinephrine co-treated with Timolol] results in increased activity of and results in increased phosphorylation of MAPK1 protein] (PMID 11914123)
- the compound inhibits the reaction [Thapsigargin results in increased activity of MAPK1 protein] (PMID 11914123)
- the compound promotes the reaction [Tetracaine results in increased phosphorylation of MAPK1 protein] (PMID 11981161)
- the compound inhibits the reaction [Cadmium Chloride results in increased phosphorylation of and results in increased activity of MAPK14 protein] (PMID 21544200)
- the compound inhibits the reaction [Cadmium Chloride results in increased phosphorylation of and results in increased activity of MAPK3 protein] (PMID 21544200)
- the compound inhibits the reaction [Calcimycin results in increased activity of and results in increased phosphorylation of MAPK3 protein] (PMID 11914123)
- the compound inhibits the reaction [Dinoprost results in increased phosphorylation of MAPK3 protein] (PMID 11914123)
- the compound inhibits the reaction [[Norepinephrine co-treated with Timolol] results in increased activity of and results in increased phosphorylation of MAPK3 protein] (PMID 11914123)
- the compound inhibits the reaction [Thapsigargin results in increased activity of MAPK3 protein] (PMID 11914123)
- the compound promotes the reaction [Tetracaine results in increased phosphorylation of MAPK3 protein] (PMID 11981161)
- the compound inhibits the reaction [Cadmium Chloride results in increased phosphorylation of and results in increased activity of MAPK8 protein] (PMID 21544200)
- the compound inhibits the reaction [Tetracaine results in increased phosphorylation of MAPK8 protein] (PMID 11981161)
- the compound inhibits the reaction [Cadmium Chloride results in increased phosphorylation of and results in increased activity of MAPK9 protein] (PMID 21544200)
- the compound inhibits the reaction [Tetracaine results in increased phosphorylation of MAPK9 protein] (PMID 11981161)
- the compound inhibits the reaction [Cadmium Chloride results in increased phosphorylation of MTOR protein] (PMID 21544200)
- [1,2-bis(2-aminophenoxy)ethane N,N,N',N'-tetraacetic acid acetoxymethyl ester co-treated with the compound] inhibits the reaction [diphenylditelluride results in increased phosphorylation of NEFL protein] (PMID 21879721)
- [1,2-bis(2-aminophenoxy)ethane N,N,N',N'-tetraacetic acid acetoxymethyl ester co-treated with the compound] inhibits the reaction [diphenylditelluride results in increased phosphorylation of NEFM protein] (PMID 21879721)
- the compound inhibits the reaction [Cadmium Chloride results in increased cleavage of PARP1 protein] (PMID 21544200)
- [the compound results in decreased activity of PON1 protein] which affects the susceptibility to O,O-diethyl O-3,5,6-trichloro-2-pyridyl phosphate (PMID 27132127)
- [the compound results in decreased activity of PON1 protein] which affects the susceptibility to oxamyl (PMID 27132127)
- [the compound results in decreased activity of PON1 protein] which results in increased susceptibility to Aldicarb (PMID 27132127)
- [the compound results in decreased activity of PON1 protein] which results in increased susceptibility to methylparaoxon (PMID 27132127)
- [the compound results in decreased activity of PON1 protein] which results in increased susceptibility to Paraoxon (PMID 27132127)
- [the compound co-treated with Calcium deficiency] results in increased expression of PPP1R15A mRNA (PMID 9878749)
- the compound inhibits the reaction [Carbachol results in increased phosphorylation of and results in increased activity of PTK2B protein] (PMID 16877402)
- the compound inhibits the reaction [Cadmium Chloride results in increased phosphorylation of RPS6 protein] (PMID 21544200)
- the compound inhibits the reaction [Cadmium Chloride results in increased phosphorylation of RPS6KB1 protein] (PMID 21544200)
- [methyllycaconitine co-treated with the compound] results in increased expression of SRR protein (PMID 24012499)
- [1,2-bis(2-aminophenoxy)ethane N,N,N',N'-tetraacetic acid acetoxymethyl ester co-treated with the compound] inhibits the reaction [diphenylditelluride results in increased phosphorylation of VIM protein] (PMID 21879721)

Effects on cell and tissue processes:
- [1,2-bis(2-aminophenoxy)ethane N,N,N',N'-tetraacetic acid acetoxymethyl ester co-treated with the compound] inhibits the reaction [Atrazine promotes the reaction [CGA protein results in increased androgen biosynthetic process]], in Leydig Cells, Cells, Cultured (PMID 27554787)
- the compound inhibits the reaction [Tetrachlorodibenzodioxin results in increased apoptotic DNA fragmentation], in Thymocytes (PMID 2543382)
- the compound affects calcium ion homeostasis, in Skull, Osteoblasts, Cells, Cultured (PMID 29883672)
- the compound inhibits the reaction [cadmium acetate affects calcium ion homeostasis], in Skull, Osteoblasts, Cells, Cultured (PMID 29883672)
- the compound inhibits the reaction [Dexamethasone results in increased cell death], in Muscle, Skeletal, Cells, Cultured (PMID 12953835)
- the compound affects the reaction [perfluorooctane sulfonic acid results in decreased cell growth], in Cerebellum, Neurons, Cells, Cultured (PMID 30144469)
- [the compound co-treated with perfluorooctanoic acid] results in decreased cell growth, in Cerebellum, Neurons, Cells, Cultured (PMID 30144469)
- the compound results in decreased cell growth, in Cerebellum, Neurons, Cells, Cultured (PMID 30144469)
- the compound affects the reaction [[Norepinephrine co-treated with Timolol] affects cellular calcium ion homeostasis], in Hepatocytes, Cells, Cultured (PMID 11914123)
- [the compound results in decreased activity of PON1 protein] which results in decreased detoxification, in Liver, Subcellular Fractions (PMID 27132127)
- the compound inhibits the reaction [Cadmium results in decreased gap junction-mediated intercellular transport], in Hepatocytes, Cell Line (PMID 26165643)
- the compound inhibits the reaction [[4-Aminopyridine co-treated with Calcium Chloride] results in increased glutamate secretion], in Cerebral Cortex, Synaptosomes (PMID 33621091)
- the compound inhibits the reaction [[Ouabain co-treated with Calcium deficiency] promotes the reaction [p-Methoxy-N-methylphenethylamine results in increased histamine secretion mediated by immunoglobulin]], in Peritoneum, Mast Cells, Cells, Cultured (PMID 6203594)
- the compound inhibits the reaction [Tetracaine results in increased monoatomic ion transport], in PC12 Cells (PMID 11981161)
- the compound inhibits the reaction [Cadmium results in increased positive regulation of cell death], in Hepatocytes, Cell Line (PMID 26165643)
- the compound inhibits the reaction [linsidomine results in increased positive regulation of cytosolic calcium ion concentration], in Cerebellar Cortex, Interneurons, Cells, Cultured (PMID 15686499)
- the compound inhibits the reaction [Silicon Dioxide results in increased positive regulation of cytosolic calcium ion concentration], in Pulmonary Artery, Myocytes, Smooth Muscle, Cells, Cultured (PMID 27939335)
- the compound inhibits the reaction [4-Aminopyridine results in increased positive regulation of glutamate secretion, neurotransmission], in Hippocampus, Synaptosomes (PMID 28132918, 31264847)
- the compound inhibits the reaction [Troglitazone results in increased positive regulation of mitochondrial membrane permeability], in Liver, Mitochondria (PMID 31708537)
- the compound inhibits the reaction [manganese chloride results in decreased positive regulation of protein dephosphorylation], in Adipocytes, Cells, Cultured (PMID 2475105)
- [the compound inhibits the reaction [manganese chloride results in decreased positive regulation of protein dephosphorylation]] which results in decreased phosphorylation of INSR protein, in Adipocytes, Cells, Cultured (PMID 2475105)
- the compound inhibits the reaction [Norepinephrine results in increased vasoconstriction], in Kidney (PMID 3080585)

Compound: Egtazic Acid (MeSH D004533)
